Regulation of neural crest cell differentiation enabled by cygb1 Drer
GO-CAM causal activity model. Organism: Danio rerio.
Gene products: cygb1

Activities:
1. activity of cygb1 [PMID 33358912]
   is causally upstream of or within regulation of neural crest cell differentiation [PMID 33358912]
2. activity of cygb1 [PMID 33358912]
   is causally upstream of or within neural crest cell development [PMID 33358912]
Other statements:
- cygb1
- molecular_function
- neural crest cell development
- regulation of neural crest cell differentiation